Variant: REL amplification
KEGG variant 5966v1, Homo sapiens
Type: 
Gene: REL  REL proto-oncogene, NF-kB subunit

[Variations]
* amplification; ClinVar: 146814; dbVar: nsv533349

[Networks]
* Transcription (cancer) (nt06240)

[Diseases]
* Hodgkin lymphoma (H00007)

[References]
* Barth TF et al. Gains of 2p involving the REL locus correlate with nuclear c-Rel protein accumulation in neoplastic cells of classical Hodgkin lymphoma. Blood 101:3681-6 (2003) doi:10.1182/blood-2002-08-2577
* Joos S et al. Classical Hodgkin lymphoma is characterized by recurrent copy number gains of the short arm of chromosome 2. Blood 99:1381-7 (2002) doi:10.1182/blood.V99.4.1381
